Organism: Homo sapiens
Source: UniProt tissue, tissue

Members (18):
ABRAXAS2, ATP2B1, ATP2B2, CCL14, CHODL, COL22A1, FKBP1B, MECR, MTRNR2L1, MTRNR2L8, MTRNR2L9, PLN, RAD51C, RYR2, SGCG, SRPK3, SYNPO2, ZNF146

Category: Heart muscle